lnc.cnib1 (ZFIN:ZDB-LNCRNAG-200408-1)
Organism: Danio rerio
Type: Gene Ontology causal activity model

Annotated activities:
- ZDB-LNCRNAG-200408-1 acts causally upstream of or within visual behavior [mutant phenotype: PMID 31127312]